MNXR168406: reaction in the MetaNetX namespace

Reaction: 1-hexadecanoyl-sn-glycero-3-phosphocholine (MNXM1107742) + 1,2-di-(9Z-hexadecenoyl)-sn-glycero-3-phosphocholine (MNXM69377) = 1-(9Z-hexadecenoyl)-sn-glycero-3-phosphocholine (MNXM32519) + 1-hexadecanoyl-2-(9Z-hexadecenoyl)-sn-glycero-3-phosphocholine (MNXM739491)
Mass and charge balanced.
Compounds:
- 1-hexadecanoyl-sn-glycero-3-phosphocholine (MNXM1107742; chebi:72998), C24H50NO7P, charge 0, SMILES CCCCCCCCCCCCCCCC(=O)OC[C@@H](O)COP(=O)([O-])OCC[N+](C)(C)C
- 1,2-di-(9Z-hexadecenoyl)-sn-glycero-3-phosphocholine (MNXM69377; chebi:83717), C40H76NO8P, charge 0, SMILES CCCCCC/C=C\CCCCCCCC(=O)OC[C@H](COP(=O)([O-])OCC[N+](C)(C)C)OC(=O)CCCCCCC/C=C\CCCCCC
- 1-(9Z-hexadecenoyl)-sn-glycero-3-phosphocholine (MNXM32519; chebi:73851), C24H48NO7P, charge 0, SMILES CCCCCC/C=C\CCCCCCCC(=O)OC[C@@H](O)COP(=O)([O-])OCC[N+](C)(C)C
- 1-hexadecanoyl-2-(9Z-hexadecenoyl)-sn-glycero-3-phosphocholine (MNXM739491; chebi:74000), C40H78NO8P, charge 0, SMILES CCCCCC/C=C\CCCCCCCC(=O)O[C@H](COC(=O)CCCCCCCCCCCCCCC)COP(=O)([O-])OCC[N+](C)(C)C

The same reaction in each source database:
- Rhea 43808: 1,2-di-(9Z-hexadecenoyl)-sn-glycero-3-phosphocholine + 1-hexadecanoyl-sn-glycero-3-phosphocholine = 1-hexadecanoyl-2-(9Z-hexadecenoyl)-sn-glycero-3-phosphocholine + 1-(9Z-hexadecenoyl)-sn-glycero-3-phosphocholine
